ornithine degradation I (proline biosynthesis) (ORN-AMINOPENTANOATE-CAT-PWY)

Organism: Pseudomonas aeruginosa PAO1
Source: PAMDB

Proteins:
hypothetical protein (PA4908)

Metabolites:
L-ornithine; L-proline; ammonium